Enzyme: D-lysopine dehydrogenase
EC 1.5.1.16
Class: Oxidoreductases > Acting on the CH-NH group of donors > With NAD+ or NADP+ as acceptor
Systematic name: N2-(D-1-carboxyethyl)-L-lysine:NADP+ oxidoreductase (L-lysine-forming)
Also called: D-lysopine synthase; lysopine dehydrogenase; D(+)-lysopine dehydrogenase; 2-N-(D-1-carboxyethyl)-L-lysine:NADP+ oxidoreductase (L-lysine-forming)

Reaction
* N2-(D-1-carboxyethyl)-L-lysine + NADP+ + H2O = L-lysine + pyruvate + NADPH + H+

Reactions in KEGG
* D-Lysopine + NADP+ + H2O <=> L-Lysine + Pyruvate + NADPH + H+ (R00452)

Substrates
* N2-(D-1-carboxyethyl)-L-lysine; NADP+; H2O

Products
* L-lysine; pyruvate; NADPH; H+

Pathways
* Lysine degradation (map00310)

Comment
* In the reverse reaction, a number of L-amino acids can act instead of L-lysine, and 2-oxobutanoate and, to a lesser extent, glyoxylate can act instead of pyruvate.

History
* EC 1.5.1.16 created 1978

References
* Otten LA et al. Properties of D(+)-lysopine dehydrogenase from crown gall tumour tissue. Biochim Biophys Acta 485:268-77 (1977) PMID:21695
